Organism: Homo sapiens
Type: enzyme
Location: Mitochondrion inner membrane; Single-pass membrane protein (Potential)
General function: Involved in electron transport chain
Specific function: Accessory subunit of the mitochondrial membrane respiratory chain NADH dehydrogenase (Complex I), that is believed not to be involved in catalysis. Complex I functions in the transfer of electrons from NADH to the respiratory chain. The immediate electron acceptor for the enzyme is believed to be ubiquinone
Domains: ESSS (PF10183)

Associated metabolites:
NADH; Sulfide; Fe2+; NAD; FAD; QH2; Ubiquinone-1; Ubiquinone-2

References:
PMID 14702039, PMID 15489334, PMID 15772651, PMID 12975309, PMID 12611891, PMID 10544803

Protein: NADH dehydrogenase [ubiquinone] 1 beta subcomplex subunit 11, mitochondrial (gene NDUFB11, UniProt Q9NX14, HMDBP01106); also called CI-ESSS, Complex I-ESSS, NADH-ubiquinone oxidoreductase ESSS subunit, Neuronal protein 17.3, Np17.3, p17.3